Type: chemical
Organism: Homo sapiens

Targets:
[this chemical] down-regulates the activity of TOP2A by chemical inhibition. PMID 17639997

Regulator: 4'-epidoxorubicin
Identifier: CHEBI:47898